iEcDH1_1363: tRNA charging
Organism: Escherichia coli DH1
22 reactions and 24 genes.
The model file names no subsystems; reactions are grouped by the subsystem or pathway that their identifiers have in BiGG, VMH, KEGG or MetaCyc, so a group may be only a fragment of its pathway.

1. Alanyl-tRNA synthetase, EC 6.1.1.7
   L-Alanine + ATP + TRNA(Ala) → L-Alanyl-tRNA(Ala) + AMP + Diphosphate  (cytosol)
   Genes: EcDH1_0992

2. Arginyl-tRNA synthetase, EC 6.1.1.19
   L-Arginine + ATP + TRNA(Arg) → AMP + L-Arginyl-tRNA(Arg) + Diphosphate  (cytosol)
   Genes: EcDH1_1764

3. Asparaginyl-tRNA synthetase, EC 6.1.1.22
   L-Asparagine + ATP + TRNA Asn → AMP + L-Asparaginyl-tRNA(Asn) + Diphosphate  (cytosol)
   Genes: EcDH1_2713

4. Aspartyl-tRNA synthetase, EC 6.1.1.12, 6.1.1.23
   L-Aspartate + ATP + TRNA(Asp) → AMP + L-Aspartyl-tRNA(Asp) + Diphosphate  (cytosol)
   Genes: EcDH1_1774

5. Cysteinyl-tRNA synthetase, EC 6.1.1.16, 6.1.1.15
   ATP + L-Cysteine + TRNA(Cys) → AMP + L-Cysteinyl-tRNA(Cys) + Diphosphate  (cytosol)
   Genes: EcDH1_3087

6. Glutaminyl-tRNA synthetase, EC 6.1.1.18
   ATP + L-Glutamine + TRNA(Gln) → AMP + L-Glutaminyl-tRNA(Gln) + Diphosphate  (cytosol)
   Genes: EcDH1_2957

7. Glycyl-tRNA synthetase, EC 6.1.1.14
   ATP + Glycine + TRNA(Gly) → AMP + Glycyl-tRNA(Gly) + Diphosphate  (cytosol)
   Genes: EcDH1_0152 and EcDH1_0151

8. Histidyl-tRNA synthetase, EC 6.1.1.21
   ATP + L-Histidine + TRNA(His) → AMP + L-Histidyl-tRNA(His) + Diphosphate  (cytosol)
   Genes: EcDH1_1154

9. Isoleucyl-tRNA synthetase, EC 6.1.1.5
   ATP + L-Isoleucine + TRNA(Ile) → AMP + L-Isoleucyl-tRNA(Ile) + Diphosphate  (cytosol)
   Genes: EcDH1_3573

10. Leucyl-tRNA synthetase, EC 6.1.1.4
   ATP + L-Leucine + TRNA(Leu) → AMP + L-Leucyl-tRNA(Leu) + Diphosphate  (cytosol)
   Genes: EcDH1_2984

11. Lysyl-tRNA synthetase, EC 6.1.1.6
   ATP + L-Lysine + TRNA(Lys) → AMP + L-Lysine-tRNA (Lys) + Diphosphate  (cytosol)
   Genes: EcDH1_3862 or EcDH1_0802

12. Methionyl-tRNA synthetase, EC 6.1.1.10
   ATP + L-Methionine + TRNA(Met) → AMP + L-Methionyl-tRNA (Met) + Diphosphate  (cytosol)
   Genes: EcDH1_1543

13. Methionyl-tRNA formyltransferase, EC 2.1.2.9
   10-Formyltetrahydrofolate + L-Methionyl-tRNA (Met) → N-Formylmethionyl-tRNA + H+ + 5,6,7,8-Tetrahydrofolate  (cytosol)
   Genes: EcDH1_0426

14. Phenylalanyl-tRNA synthetase, EC 6.1.1.20
   ATP + L-Phenylalanine + TRNA(Phe) → AMP + L-Phenylalanyl-tRNA(Phe) + Diphosphate  (cytosol)
   Genes: EcDH1_1929 and EcDH1_1928

15. Prolyl-tRNA synthetase, EC 6.1.1.15
   ATP + L-Proline + TRNA(Pro) → AMP + Diphosphate + L-Prolyl-tRNA(Pro)  (cytosol)
   Genes: EcDH1_3408

16. Seryl-tRNA synthetase, EC 6.1.1.11
   ATP + L-Serine + TRNA(Ser) → AMP + Diphosphate + L-Seryl-tRNA(Ser)  (cytosol)
   Genes: EcDH1_2750

17. Seryl-tRNA synthetase (selenocystein), EC 6.1.1.11
   ATP + L-Serine + TRNA(SeCys) → AMP + Diphosphate + L-Seryl-tRNA(Sec)  (cytosol)
   Genes: EcDH1_2750

18. Selenocysteine synthase, EC 2.9.1.1
   Selenophosphate + L-Seryl-tRNA(Sec) → H+ + Phosphate + L-Selenocysteinyl-tRNA(Sec)  (cytosol)
   Genes: EcDH1_0117

19. Threonyl-tRNA synthetase, EC 6.1.1.3
   ATP + L-Threonine + TRNA(Thr) → AMP + Diphosphate + L-Threonyl-tRNA(Thr)  (cytosol)
   Genes: EcDH1_1923

20. Tryptophanyl-tRNA synthetase, EC 6.1.1.2
   ATP + TRNA(Trp) + L-Tryptophan → AMP + Diphosphate + L-Tryptophanyl-tRNA(Trp)  (cytosol)
   Genes: EcDH1_0329

21. Tyrosyl-tRNA synthetase, EC 6.1.1.1
   ATP + TRNA(Tyr) + L-Tyrosine → AMP + Diphosphate + L-Tyrosyl-tRNA(Tyr)  (cytosol)
   Genes: EcDH1_2003

22. Valyl-tRNA synthetase, EC 6.1.1.9
   ATP + TRNA(Val) + L-Valine → AMP + Diphosphate + L-Valyl-tRNA(Val)  (cytosol)
   Genes: EcDH1_3739